Buprenorphine hydrochloride (JP18/USP)
KEGG drug D00836
Also called: Buprenex (TN)

## Properties
Formula: C29H41NO4. HCl
Exact mass: 503.2802
Mol weight: 504.10

## Efficacy
Analgesic, Opioid receptor agonist/antagonist

## Targets
OPRK1
OPRM1

## Pathways of the targets
Neuroactive ligand-receptor interaction (hsa04080)

## Metabolism
Enzyme: CYP3A4

## Class
Analgesic
DG01984  Opioid analgesics
DG01586  Opioid receptor antagonist
Metabolizing enzyme substrate
DG01633  CYP3A/CYP3A4 substrate
DG02913  CYP3A4 substrate

## Products
BUPRENORPHINE (Actavis Pharma), BUPRENORPHINE (American Health Packaging), BUPRENORPHINE (Bryant Ranch Prepack), BUPRENORPHINE (Bryant Ranch Prepack), BUPRENORPHINE (Clinical Solutions Wholesale), BUPRENORPHINE (Contract Pharmacy Services-PA), BUPRENORPHINE (REMEDYREPACK), BUPRENORPHINE (REMEDYREPACK), BUPRENORPHINE (REMEDYREPACK), BUPRENORPHINE (REMEDYREPACK), BUPRENORPHINE (REMEDYREPACK), BUPRENORPHINE (Rhodes Pharmaceuticals L.P.), BUPRENORPHINE (Sun Pharmaceutical Industries), BUPRENORPHINE HCL (Bryant Ranch Prepack), BUPRENORPHINE HCL (Clinical Solutions Wholesale), BUPRENORPHINE HCL (Hikma Pharmaceuticals USA), BUPRENORPHINE HCL (Lake Erie Medical DBA Quality Care Products LLC), BUPRENORPHINE HCL (REMEDYREPACK), BUPRENORPHINE HCL (REMEDYREPACK), BUPRENORPHINE HYDROCHLORIDE (American Regent), BUPRENORPHINE HYDROCHLORIDE (Bryant Ranch Prepack), BUPRENORPHINE HYDROCHLORIDE (Hi-Tech Pharmacal), BUPRENORPHINE HYDROCHLORIDE (Hikma Pharmaceuticals USA), BUPRENORPHINE HYDROCHLORIDE (Hospira), BUPRENORPHINE HYDROCHLORIDE (Par Pharmaceutical), BUPRENORPHINE HYDROCHLORIDE (REMEDYREPACK), BUPRENORPHINE HYDROCHLORIDE SUBLINGUAL (Contract Pharmacy Services-PA)

## Classification
Anatomical Therapeutic Chemical (ATC) classification > N NERVOUS SYSTEM > N02 ANALGESICS > N02A OPIOIDS > N02AE Oripavine derivatives > N02AE01 Buprenorphine
Anatomical Therapeutic Chemical (ATC) classification > N NERVOUS SYSTEM > N07 OTHER NERVOUS SYSTEM DRUGS > N07B DRUGS USED IN ADDICTIVE DISORDERS > N07BC Drugs used in opioid dependence > N07BC01 Buprenorphine
USP drug classification > Analgesics > Opioid Analgesics, Long-acting > Buprenorphine
USP drug classification > Anti-Addiction/Substance Abuse Treatment Agents > Opioid Dependence > Buprenorphine
Therapeutic category of drugs in Japan > 1  Agents affecting nervous system and sensory organs > 11  Agents affecting central nervous system > 114  Antipyretics and analgesics, anti-inflammatory agents > 1149  Others
Drug groups > Analgesic > DG01984  Opioid analgesics > DG00820  Buprenorphine
Drug groups > Analgesic > DG01586  Opioid receptor antagonist > DG00820  Buprenorphine
Drug groups > Metabolizing enzyme substrate > DG01633  CYP3A/CYP3A4 substrate > DG02913  CYP3A4 substrate > DG00820  Buprenorphine
Target-based classification of drugs > G Protein-coupled receptors > Rhodopsin family > Opioid > OPRM1
Target-based classification of drugs > G Protein-coupled receptors > Rhodopsin family > Opioid > OPRK1
Drugs listed in the Japanese Pharmacopoeia > Chemicals
Drug metabolizing enzymes and transporters [br08309.html] > Drug metabolizing enzymes

## Comment
Morphinan derivative, Oripavine derivative
Therapeutic category: 1149
ATC code: N02AE01 N07BC01
Chemical structure group: DG00820
Product (DG00820): D07132<JP/US> D00836<JP/US>
Product (mixture): D10250<US>

## Cross-references
CAS: 53152-21-9
PubChem: 7847901
ChEBI: 652822
LigandBox: D00836
NIKKAJI: J299.733I
